Caption: The nitrogen containing bisphosphonates (N‐BPs) work on the mevalonate pathway of cholesterol biosynthesis, just like statins. By inhibiting the enzyme, farnesyl pyrophosphate synthase (FPPS), they interfere with intracellular signalling that requires prenylated proteins
Paper: Pharmacology of bisphosphonates. Serge Cremers, et al. Br J Clin Pharmacol. 2019 Jun;85(6):1052-1062. PMC6533426, F5
Pathway figure: Nitrogen containing bisphosphonates (N‐BPs) work on the mevalonate pathway of cholesterol biosynthesis, just like statins
